MNXR200941: reaction in the MetaNetX namespace

Reaction: adenosine 3',5'-bisphosphate (MNXM1103458) + glycocholate 7-sulfate (MNXM1368779) + H(+) (MNXM1) = 3'-phosphoadenylyl sulfate (MNXM1104555) + glycocholate (MNXM1371202)
Mass and charge balanced.
Compounds:
- adenosine 3',5'-bisphosphate (MNXM1103458; chebi:58343), C10H11N5O10P2, charge -4, SMILES NC1=NC=NC2=C1N=CN2[C@@H]1O[C@H](COP(=O)([O-])[O-])[C@@H](OP(=O)([O-])[O-])[C@H]1O
- glycocholate 7-sulfate (MNXM1368779; chebi:172393), C26H41NO9S, charge -2, SMILES C[C@H](CCC(=O)NCC(=O)[O-])[C@H]1CC[C@H]2[C@@H]3[C@H](OS(=O)(=O)[O-])C[C@@H]4C[C@H](O)CC[C@]4(C)[C@H]3C[C@H](O)[C@]12C
- H(+) (MNXM1; mnx:PROTON), H, charge 1, SMILES [H+]
- 3'-phosphoadenylyl sulfate (MNXM1104555; chebi:58339), C10H11N5O13P2S, charge -4, SMILES NC1=NC=NC2=C1N=CN2[C@@H]1O[C@H](COP(=O)([O-])OS(=O)(=O)[O-])[C@@H](OP(=O)([O-])[O-])[C@H]1O
- glycocholate (MNXM1371202; chebi:29746), C26H42NO6, charge -1, SMILES C[C@H](CCC(=O)NCC(=O)[O-])[C@H]1CC[C@H]2[C@@H]3[C@H](O)C[C@@H]4C[C@H](O)CC[C@]4(C)[C@H]3C[C@H](O)[C@]12C

The same reaction in each source database:
- Rhea 67556: glycocholate + 3'-phosphoadenylyl sulfate = glycocholate 7-sulfate + adenosine 3',5'-bisphosphate + H(+)
